Organism: Homo sapiens

Regulation collected from pathway and interaction resources:
E2F4 (Transcription factor E2F4) regulates transcription of [this gene product] [HTRIdb; PMID 17531812]

Intercellular roles and location: plasma membrane, receptor, transmembrane

Target: OR2W5P
Identifier: A6NFC9
Protein name: Putative olfactory receptor 2W5